# Developmental Academic Disorder
Organism: Homo sapiens
Source: DisGeNet, disease

Members (28):
- ACHE, APOD, APP, BCL2, CAMKMT, GRIA1, HMOX1, HTR1A, HTR7, IL1B, IL1RN, KL, MAPT, MECP2, MICU1, NF1, PDE1B, PNOC, POR, PSEN1, RNF135, SIGMAR1, SLC17A6, SLC17A7, SYP, TH, TRH, VEGFA